glucoerucin
Rattus norvegicus, Comparative Toxicogenomics Database, MeSH C119493

Glucoerucin results in increased expression of protein:
- Cyp1a1, Cyp1a2, Cyp1b1 (PMID 20833222)
- Ephx1 (PMID 21132492)

Glucoerucin results in increased activity of protein:
- Nqo1 (PMID 20833222)
